Reaction: NADP+ + L-Xylose <-> H+ + NADPH + L-Xylono-1,4-lactone (SABIO-RK)
KEGG Reaction: R03586
MetaNetX Reaction: MNXR148248
Rhea Reaction: 15792

Canis familiaris: trans-1,2-dihydrobenzene-1,2-diol dehydrogenase (EC 1.3.1.20), DHDH (Q9TV68). Source: Identity of dimeric dihydrodiol dehydrogenase as NADP(+)-dependent D-xylose dehydrogenase in pig liver (PMID 11306093).
  L-Xylose + NADP+ => NADPH + H+ + L-Xylono-1,4-lactone; tissue liver; rate law Sequential ordered Bi Bi; pH 7.5, 25 °C; Km(L-Xylose) 0.027 M, Vmax 1.5e-05 mol s^-1 g^-1, concentration(NADP+) 0.00025 M
Macaca fuscata: trans-1,2-dihydrobenzene-1,2-diol dehydrogenase (EC 1.3.1.20), DHDH (Q7JK39). Source: Identity of dimeric dihydrodiol dehydrogenase as NADP(+)-dependent D-xylose dehydrogenase in pig liver (PMID 11306093).
  NADP+ + L-Xylose => H+ + L-Xylono-1,4-lactone + NADPH; tissue kidney; rate law Sequential ordered Bi Bi; pH 7.5, 25 °C; Vmax 2.167e-05 mol s^-1 g^-1, Km(L-Xylose) 0.042 M, concentration(NADP+) 0.00025 M
Oryctolagus cuniculus: trans-1,2-dihydrobenzene-1,2-diol dehydrogenase (EC 1.3.1.20), DHDH (Q9TV70). Source: Identity of dimeric dihydrodiol dehydrogenase as NADP(+)-dependent D-xylose dehydrogenase in pig liver (PMID 11306093).
  L-Xylose + NADP+ => L-Xylono-1,4-lactone + NADPH + H+; tissue lens; rate law Sequential ordered Bi Bi; pH 7.5, 25 °C; Km(L-Xylose) 0.083 M, Vmax 5.167e-05 mol s^-1 g^-1, concentration(NADP+) 0.00025 M
Sus scrofa: trans-1,2-dihydrobenzene-1,2-diol dehydrogenase (EC 1.3.1.20), DHDH (Q9TV69). Source: Identity of dimeric dihydrodiol dehydrogenase as NADP(+)-dependent D-xylose dehydrogenase in pig liver (PMID 11306093).
  NADP+ + L-Xylose => H+ + L-Xylono-1,4-lactone + NADPH; tissue liver; rate law Sequential ordered Bi Bi; pH 7.5, 25 °C; concentration(NADP+) 0.00025 M, Vmax 2e-05 mol s^-1 g^-1, Km(L-Xylose) 0.024 M